Pathway figure: Inhibition of the hedgehog pathway for the treatment of cancer using Itraconazole
Paper: PMC6711563
Candidate Homo sapiens genes, from OCR of the figure and alias matching: MTOR, SOX9, CCND1, SMO, CTNNB1, SHH, ABCC1, PTCH1
